Gluconeogenesis in Geobacillus kaustophilus (strain HTA426)

Class: Carbohydrate biosynthesis

Member: Phosphoenolpyruvate carboxykinase (ATP), gene pckA (GK2850), UniProt Q5KW01, EC 4.1.1.49
  oxaloacetate + ATP = phosphoenolpyruvate + ADP + CO2 [RHEA:18617]
  Cofactors: Mn(2+)
  Location: Cytoplasm
  Function: Involved in the gluconeogenesis. Catalyzes the conversion of oxaloacetate (OAA) to phosphoenolpyruvate (PEP) through direct phosphoryl transfer between the nucleoside triphosphate and OAA.
  Evidence for the pathway: by sequence model
Member: Glucose-6-phosphate isomerase, gene pgi (GK2924), UniProt Q5KVS7, EC 5.3.1.9
  alpha-D-glucose 6-phosphate = beta-D-fructose 6-phosphate [RHEA:11816]
  Location: Cytoplasm
  Evidence for the pathway: by sequence model
Member: Triosephosphate isomerase, gene tpiA (GK3056), UniProt Q5KVE5, EC 5.3.1.1
  D-glyceraldehyde 3-phosphate = dihydroxyacetone phosphate [RHEA:18585]
  Location: Cytoplasm
  Evidence for the pathway: by sequence model
